Ortholog: interleukin enhancer-binding factor 2
KEGG ortholog K13089
Symbol: ILF2

Functional classification
  KEGG Orthology (KO) > Brite Hierarchies > Protein families: genetic information processing > Spliceosome
  Spliceosome > Common components > Common spliceosomal components > General mRNP proteins

Genes in model organisms
  Homo sapiens (human): ILF2
  Mus musculus (house mouse): Ilf2
  Drosophila melanogaster (fruit fly): CG5641
  Caenorhabditis elegans (nematode): R11H6.5
  Rattus norvegicus (rat): Ilf2
  Danio rerio (zebrafish): ilf2

References
  Ting NS et al. DNA-dependent protein kinase interacts with antigen receptor response element binding proteins NF90 and NF45. J Biol Chem 273:2136-45 (1998) PMID:9442054
  Satoh M et al. Autoantibodies define a family of proteins with conserved double-stranded RNA-binding domains as well as DNA binding activity. J Biol Chem 274:34598-604 (1999) doi:10.1074/jbc.274.49.34598
